EC 5.1.1.13: aspartate racemase (BRENDA) (part 2 of 2)
Reaction: L-aspartate = D-Aspartate

Protein in Crassostrea gigas: K1QH67 [Uda 2017]
Natural substrates and products in Crassostrea gigas: L-aspartate <=> D-aspartate [Uda 2017]
Substrates and products in Crassostrea gigas: D-aspartate <=> L-aspartate [Uda 2017]; the enzyme AspR also shows negligible serine racemase, SerR (EC 5.1.1.18), activity [Uda 2017]
KM in Crassostrea gigas: kinetics of wild-type and mutant enzymes AspR with L-Ser and D-Ser as substrates, comparison to the serine racemase enzyme of Crassostrea gigas, EC 5.1.1.18, overview [Uda 2017]; 4.75 mM for L-aspartate (recombinant His-tagged wild-type enzyme, pH 8.0, 30°C) [Uda 2017]; 6.21 mM for D-Aspartate (recombinant His-tagged wild-type enzyme, pH 8.0, 30°C) [Uda 2017]; 48.6 mM for L-aspartate (recombinant His-tagged mutant S150P/S151P/S152Y, pH 8.0, 30°C) [Uda 2017]; 80.6 mM for D-Aspartate (recombinant His-tagged mutant S150P/S151P/S152Y, pH 8.0, 30°C) [Uda 2017]
kcat in Crassostrea gigas: 0.0228 s-1 for L-aspartate (recombinant His-tagged mutant S150P/S151P/S152Y, pH 8.0, 30°C) [Uda 2017]; 0.0322 s-1 for D-Aspartate (recombinant His-tagged mutant S150P/S151P/S152Y, pH 8.0, 30°C) [Uda 2017]; 8.65 s-1 for L-aspartate (recombinant His-tagged wild-type enzyme, pH 8.0, 30°C) [Uda 2017]; 13.1 s-1 for D-Aspartate (recombinant His-tagged wild-type enzyme, pH 8.0, 30°C) [Uda 2017]
kcat/KM in Crassostrea gigas: 0.0004 mM-1 s-1 for D-Aspartate (recombinant His-tagged mutant S150P/S151P/S152Y, pH 8.0, 30°C) [Uda 2017]; 0.0005 mM-1 s-1 for L-aspartate (recombinant His-tagged mutant S150P/S151P/S152Y, pH 8.0, 30°C) [Uda 2017]; 1.82 mM-1 s-1 for L-aspartate (recombinant His-tagged wild-type enzyme, pH 8.0, 30°C) [Uda 2017]; 2.12 mM-1 s-1 for D-Aspartate (recombinant His-tagged wild-type enzyme, pH 8.0, 30°C) [Uda 2017]
Function in Crassostrea gigas: evolution (the enzyme belongs to the serine/aspartate racemase family, the triple serine loop region regulates the aspartate racemase activity of the serine/aspartate racemase family members. The ancestral gene of the serine/aspartate racemase family is SerR, the evolution of AspR from SerR occured in three steps: first, gene duplication of the original SerR gene. Second, introduction of the two serine residues at position 151 and 152, resulting in a drastic increase of the AspR activity, and third, formation of the complete triple serine loop region by additional introduction of serine residue at position 150, resulting in enhanced the enzyme specificity for aspartate) [Uda 2017]; malfunction (substituting the triple serine loop region in AspRs enhances serine racemization. Single amino acid substitution mutants, H150S, P151S and N152S, reveal several effects on activity. The Ser150 substitution decreases all enzyme activities, especially the serine dehydrogenase (SDH) activity, while Ser151 dramatically increases the SerR and AspR activities with no change on SDH activity. An increase in the AspR activity is observed after introducing Ser152, while there is little or no change in the other activities) [Uda 2017]; important role of triple serine loop region for the aspratate racemase activity in several SerRs and AspRs, structure-function analysis, overview [Uda 2017]
Variants in Crassostrea gigas: substituting the triple serine loop region in AspRs enhances serine racemization [Uda 2017]; S150P/S151P/S152Y (PCR-based site-directed mutagenesis, the SSS to PPY mutation of Crassostrea AspR triple serine loop region drastically decreases the specific AspR activity to below 0.04% compared to wild-type, whereas it significantly increases the specific SerR and SDH activities by 6-13fold. The large change in the AspR activity in the mutant enzyme is caused by approximately 400fold decrease in kcat rather than by 22-32fold decrease in Km) [Uda 2017]
pH optimum in Crassostrea gigas: 8 (assay at) [Uda 2017]
Temperature optimum in Crassostrea gigas: 30 °C (assay at) [Uda 2017]
Cloning in Crassostrea gigas: recombinant expression of C-terminally His-tagged wild-type and mutant enzymes in Escherichia coli strain BL21 (DE3) [Uda 2017]
Purification in Crassostrea gigas: recombinant C-terminally His-tagged wild-type and mutant enzymes from Escherichia coli strain BL21 (DE3) by nickel affinity chromatography [Uda 2017]
Names used in Crassostrea gigas: AspR [Uda 2017]

Protein in Picrophilus torridus: PTO0149 (Q6L2R8) [Aihara 2016]
Natural substrates and products in Picrophilus torridus: L-aspartate <=> D-aspartate [Aihara 2016]; Picrophilus torridus aspartate racemase is highly specific to aspartate [Aihara 2016]
Substrates and products in Picrophilus torridus: D-aspartate <=> L-aspartate [Aihara 2016]; L-aspartate <=> D-aspartate (the aspartate racemase exhibits high substrate specificity to aspartate, L- to D-aspartate is the preferred reaction direction) [Aihara 2016]; PtoAspR racemizes L- and D-Asp but has no effect on other amino acids tested [Aihara 2016]
Cofactors in Picrophilus torridus: a pyridoxal 5'-phosphate-independent aspartate racemase. The putative catalytic residues, Arg49, Cys83, Asn84, Thr85, Lys159, Cys188, Thr189, are located in the pocket between two domains [Aihara 2016]
KM in Picrophilus torridus: 8.275 mM for L-aspartate (pH 4.6, 60°C, recombinant enzyme) [Aihara 2016]; 11.11 mM for D-Aspartate (pH 4.6, 60°C, recombinant enzyme) [Aihara 2016]
Function in Picrophilus torridus: metabolism (because Picrophilus aspartate racemase is highly specific to aspartate, other amino acid racemases might exist in Picrophilus torridus) [Aihara 2016]
Localisation in Picrophilus torridus: cytosol [Aihara 2016]
Source tissue in Picrophilus torridus: the optimal growth temperature is about 60°C [Aihara 2016]
Subunits in Picrophilus torridus: homodimer (comparisons of Picrophilus torridus enzyme structure with the Pyrococcus aspartate racemase structure. The dimerization interface is composed of three interaction surfaces, including an inter-subunit disulfide bond and contacts through the beta-sheets and alpha-helix. The interface between two molecules (Mol-A and Mol-B) of Picrophilus torridus PtoAspR looks similar to that of Pyrococcus aspartate racemase, except that there is no cysteine disulfide bond between two molecules of PtoAspR. Each subunit is composed of two homologous domains, the N-terminal domain with residues 1-101 and 207-232, and the C-terminal domain with residues 106-206. The putative catalytic residues, Arg49, Cys83, Asn84, Thr85, Lys159, Cys188, Thr189, are located in the pocket between two domains) [Aihara 2016]
pH optimum in Picrophilus torridus: 5.5 [Aihara 2016]
pH range in Picrophilus torridus: 4.6-6.5 (recombinant enzyme, the activity at pH 4.6 is approximately 6times lower than that at the optimal pH 5.5. The activity is completely lost at approximately pH 4.0, 50% of maximal actiivty at pH 6.5, profile overview) [Aihara 2016]
Temperature optimum in Picrophilus torridus: 60 °C [Aihara 2016]
Temperature range in Picrophilus torridus: 30-70 °C (recombinant enzyme, about 20% of maximal activity at 30°C and 70°C, profile overview) [Aihara 2016]
pI in Picrophilus torridus: 5.45 [Aihara 2016]
Crystal structure in Picrophilus torridus: purified recombinant enzyme, vapour diffusion method, mixing of 8-12 mg/ml protein in 50 mM Tris-HCl, pH 8.0, with reservoir solution containing 20-25% w/v PEG 3400, 200 mM potassium/sodium tartrate, and 1 mM L-aspartate, X-ray diffraction structure determination and analysis at 1.85 A resolution, molecular replacement method using the structure of aspartate racemase from Salmonella typhimurium, PDB ID 3S81, as a probe model [Aihara 2016]
Cloning in Picrophilus torridus: recombinant enzyme expression in Escherichia coli strain BL21(DE3) [Aihara 2016]
Purification in Picrophilus torridus: recombinant enzyme from Escherichia coli strain BL21(DE3) by ammonium sulfate fractionation, hydrophobic interaction chromatography, dialysis anion change chromatography, and ultrafiltration [Aihara 2016]
Names used in Picrophilus torridus: PTO0149 (locus name) [Aihara 2016]; PtoAspR [Aihara 2016]; pyridoxal 5'-phosphate-independent aspartate racemase [Aihara 2016]

Protein in Penaeus monodon: A0A0U5A554 [Uda 2017]
Natural substrates and products in Penaeus monodon: L-aspartate <=> D-aspartate [Uda 2017]; the enzyme AspR also shows low serine racemase, SerR (EC 5.1.1.18), activity [Uda 2017]
Substrates and products in Penaeus monodon: D-aspartate <=> L-aspartate [Uda 2017]; the enzyme is also active in the racemisation of L- and D-serine, EC 5.1.1.18 [Uda 2017]
KM in Penaeus monodon: kinetics of enzyme AspR with L-Ser and D-Ser as substrates, comparison to the serine racemase enzyme of Penaeus monodon, EC 5.1.1.18, overview [Uda 2017]; 9.86 mM for D-Aspartate (recombinant His-tagged wild-type enzyme, pH 8.0, 30°C) [Uda 2017]; 14.9 mM for L-aspartate (recombinant His-tagged wild-type enzyme, pH 8.0, 30°C) [Uda 2017]
kcat in Penaeus monodon: 27.6 s-1 for D-Aspartate (recombinant His-tagged wild-type enzyme, pH 8.0, 30°C) [Uda 2017]; 33 s-1 for L-aspartate (recombinant His-tagged wild-type enzyme, pH 8.0, 30°C) [Uda 2017]
kcat/KM in Penaeus monodon: 2.22 mM-1 s-1 for L-aspartate (recombinant His-tagged wild-type enzyme, pH 8.0, 30°C) [Uda 2017]; 2.8 mM-1 s-1 for D-Aspartate (recombinant His-tagged wild-type enzyme, pH 8.0, 30°C) [Uda 2017]
Function in Penaeus monodon: evolution (the enzyme belongs to the serine/aspartate racemase family, the triple serine loop region regulates the aspartate racemase activity of the serine/aspartate racemase family members. The ancestral gene of the serine/aspartate racemase family is SerR, the evolution of AspR from SerR occured in three steps: first, gene duplication of the original SerR gene. Second, introduction of the two serine residues at position 151 and 152, resulting in a drastic increase of the AspR activity, and third, formation of the complete triple serine loop region by additional introduction of serine residue at position 150, resulting in enhanced the enzyme specificity for aspartate) [Uda 2017]; malfunction (substituting the triple serine loop region in AspRs enhances serine racemization) [Uda 2017]; important role of triple serine loop region for the aspratate racemase activity in several SerRs and AspRs, structure-function analysis, overview [Uda 2017]
Variants in Penaeus monodon: substituting the triple serine loop region in AspRs enhances serine racemization [Uda 2017]
pH optimum in Penaeus monodon: 8 (assay at) [Uda 2017]
Temperature optimum in Penaeus monodon: 30 °C (assay at) [Uda 2017]
Cloning in Penaeus monodon: sequence comparisons and phylogenetic tree of serine and aspartate racemases, recombinant expression of C-terminally His-tagged wild-type enzyme in Escherichia coli strain BL21(DE3) [Uda 2017]
Purification in Penaeus monodon: recombinant C-terminally His-tagged wild-type enzyme from Escherichia coli strain BL21(DE3) by nickel affinity chromatography [Uda 2017]
Names used in Penaeus monodon: AspR [Uda 2017]

Protein in Bifidobacterium bifidum: NBRC 14252 [Yamashita 2004]
Substrates and products in Bifidobacterium bifidum: L-Asp <=> D-Asp (enzyme exclusively acts on L-Asp and D-Asp) [Yamashita 2004]
Cofactors in Bifidobacterium bifidum: enzyme does not require a cofactor [Yamashita 2004]
Inhibitors (-) in Bifidobacterium bifidum: 5,5'-dithiobis(2-nitrobenzoate) (1 mM, complete inhibition, pH 7.0, 30°C, 30 min) [Yamashita 2004]; alpha-methyl-DL-aspartic acid (10 mM, 12% inhibition) [Yamashita 2004]; HgCl2 (0.1 M, complete inhibition, pH 7.0, 30°C, 30 min) [Yamashita 2004]; NEM (1 mM, complete inhibition, pH 7.0, 30°C, 30 min) [Yamashita 2004]; PCMB (0.1 M, complete inhibition, pH 7.0, 30°C, 30 min) [Yamashita 2004]
KM in Bifidobacterium bifidum: 0.94 mM for D-Asp [Yamashita 2004]; 13.4 mM for L-Asp [Yamashita 2004]
Specific activity in Bifidobacterium bifidum: 4.75 µmol/min/mg [Yamashita 2004]
Subunits in Bifidobacterium bifidum: monomer (1 * 30000, SDS-PAGE) [Yamashita 2004]
Molecular weight in Bifidobacterium bifidum: 27000 Da (gel filtration) [Yamashita 2004]; 30000 Da (1 * 30000, SDS-PAGE) [Yamashita 2004]
pH optimum in Bifidobacterium bifidum: 7-7.5 [Yamashita 2004]
Temperature optimum in Bifidobacterium bifidum: 45 °C [Yamashita 2004]
pH stability in Bifidobacterium bifidum: 6-7 (30°C, 30 min, stable) [Yamashita 2004]
Thermal stability in Bifidobacterium bifidum: 30 °C (30 min, stable up to 30°C in 0.1 M Tes buffer, pH 6.5 containing 4 mM dithiothreitol and 1 mM EDTA) [Yamashita 2004]; 60 °C (30 min, stable up to 60°C in presence of 40 mM D-Asp) [Yamashita 2004]
Cloning in Bifidobacterium bifidum: overexpression in Escherichia coli [Yamashita 2004]

Protein in Pyrococcus horikoshii: PH0670 (O58403) (strain OT3) [Ohtaki 2008]; studied in [Zhang 2011]
Reaction and mechanism in Pyrococcus horikoshii: L-aspartate = D-aspartate (one-base mechanism, residue C194 plays the role of the base for not only L-aspartate but also D-aspartate) [Ohtaki 2008]
Substrates and products in Pyrococcus horikoshii: L-aspartate -> D-aspartate [Ohtaki 2008]; D-aspartate <=> L-aspartate [Zhang 2011]; L-aspartate <=> D-aspartate [Zhang 2011]
Cofactors in Pyrococcus horikoshii: pyridoxal 5'-phosphate-independent [Zhang 2011]
Inhibitors (-) in Pyrococcus horikoshii: Citric acid (competitive) [Ohtaki 2008]
Ki in Pyrococcus horikoshii: 7.4 mM for Citric acid (pH 8.0, 70°C) [Ohtaki 2008]
KM in Pyrococcus horikoshii: 0.7 mM for L-aspartate (pH 8.0, 70°C) [Ohtaki 2008]
Variants in Pyrococcus horikoshii: C82A (catalytically inactive. Crystallization data in complex with citric acid) [Ohtaki 2008]; C82A (inactive) [Zhang 2011]
Subunits in Pyrococcus horikoshii: homodimer (x-ray crystallography) [Zhang 2011]
Crystal structure in Pyrococcus horikoshii: catalytically inactive mutant C82A in complex with citric acid, 2.0 A resolution. Citric acid binds to the catalytic site, which induces a conformational change to close the active site. Residue R48 is responsible for recognizing carboxyl groups of the substrates L-/D-aspartates and stabilizing a reaction intermediate, and L164 is responsible for stabilizing a closed state structure [Ohtaki 2008]
Names used in Pyrococcus horikoshii: PhAspR [Ohtaki 2008]; AspR [Zhang 2011]

Protein in Enterococcus faecalis: strain ATCC 9790, strain IAM 10065, no activity in strain IAM 10067 [Lamont 1972, Okada 1991, Soda 1991]
Substrates and products in Enterococcus faecalis: L-Ala -> D-Ala (at half the rate of Asp) [Lamont 1972]; L-Asp -> D-Asp [Lamont 1972, Okada 1991, Soda 1991]; no racemase activity with Glu [Lamont 1972]
Activators (+) in Enterococcus faecalis: removal of some divalent cation by EDTA gives slight increase in activity [Lamont 1972]; pyridoxal phosphate (racemase contains bound pyridoxal phosphate) [Lamont 1972]
Inhibitors (-) in Enterococcus faecalis: 5,5'-dithiobis(2-nitrobenzoate) [Lamont 1972]; Mn2+ [Lamont 1972]
KM in Enterococcus faecalis: 25 mM for L-Asp [Lamont 1972]
pH optimum in Enterococcus faecalis: 6-9 [Lamont 1972]
pH stability in Enterococcus faecalis: 6-9 (thermal stability shows a bimodal dependence on pH, with minimum stability at pH 7.5, and remarkably stability at pH 6 and pH 8-9. 10 min, pH 8, 66% loss of activity) [Lamont 1972]
Thermal stability in Enterococcus faecalis: 100 °C (thermal stability shows a bimodal dependence on pH, with minimum stability at pH 7.5, and remarkably stability at pH 6 and pH 8-9. 10 min, pH 8, 66% loss of activity) [Lamont 1972]

Protein in Homo sapiens: studied in [Matsuda 2015]
Substrates and products in Homo sapiens: the aspartate aminotransferase, UniProt ID Q8NHS2, EC 2.6.1, exhibits low aspartate racemase activity in contrast to the murine enzyme GOT1L1 [Matsuda 2015]
Cofactors in Homo sapiens: pyridoxal 5'-phosphate [Matsuda 2015]
Function in Homo sapiens: malfunction (knockdown of Got1l1 does not reduce the total D-Asp content of the cells and their culture medium) [Matsuda 2015]; physiological function (enzyme GOT1L1 contributes little, if at all, to the biosynthesis of D-Asp in human cells, relationships between the D-Asp content and expression levels of Got1l1 and Ddo mRNAs in cultured human cells) [Matsuda 2015]
Localisation in Homo sapiens: cytoplasm [Matsuda 2015]
Source tissue in Homo sapiens: HeLa cell [Matsuda 2015]
Variants in Homo sapiens: knockdown of Got1l1 in HeLa cells [Matsuda 2015]
Cloning in Homo sapiens: gene Got1l1, real-time PCR expression analysis [Matsuda 2015]
Names used in Homo sapiens: GOT1L1 [Matsuda 2015]

Protein in Pyrococcus horikoshii OT3: studied in [Liu 2001, Liu 2002]
Natural substrates and products in Pyrococcus horikoshii OT3: L-aspartate -> D-aspartate (cell wall synthesis) [Liu 2002]
Substrates and products in Pyrococcus horikoshii OT3: L-aspartate -> D-aspartate [Liu 2001, Liu 2002]
Cofactors in Pyrococcus horikoshii OT3: not pyridoxal 5'phosphate dependent [Liu 2002]
Subunits in Pyrococcus horikoshii OT3: dimer (crystallization studies) [Liu 2002]
Crystal structure in Pyrococcus horikoshii OT3: sitting drop vapour diffusion method at 293 K, space groups: P21 with a: 65.5 A, b: 58.7 A, c: 67.0 A, and beta: 109.6°, P212121 with a: 68.1 A, b: 135 A and c: 151.5 A, and P3121 with a and b: 80.6 A and c: 70.3 A [Liu 2001]; sitting drop vapour diffusion method at 293 K, space group P21 with a: 65.5 A, b: 58.7 A, c: 67 A and beta 109.6° [Liu 2002]
Names used in Pyrococcus horikoshii OT3: P. AspR [Liu 2001]

Protein in Thermoplasma acidophilum: studied in [Long 2001]
Substrates and products in Thermoplasma acidophilum: L-aspartate <=> D-aspartate (the enzyme is highly selective for aspartate. No detectable racemase activity against Glu, Ala, Lys, Phe, or Ser in the assays incubated at 45°C. Even at 70°C, the racemase activity using Ala as a substrate is low) [Long 2001]
Cofactors in Thermoplasma acidophilum: pyridoxal 5'-phosphate (dependent on. Enzyme activity is very low in the absence of pyridoxal 5'-phosphate) [Long 2001]
Inhibitors (-) in Thermoplasma acidophilum: hydroxylamine (inclusion of hydroxylamine (1.0 mM and 10 mM) in the assay results in complete loss in the activity at 45°C, and also at 70°C where higher levels of activity are observed than at 45°C) [Long 2001]; N-ethylmaleimide [Long 2001]
Specific activity in Thermoplasma acidophilum: 1160 µmol/min/mg (70°C, pH not specified in the publication) [Long 2001]
Names used in Thermoplasma acidophilum: Asp racemase [Long 2001]

Protein in Latilactobacillus sakei: isolated from kimoto [Fujii 2015]
Function in Latilactobacillus sakei: physiological function (the enzyme from the lactic acid bacterium Lactobacillus sakei NBRC 15893 is considered to be involved in D-aspartate synthesis during the brewing process of Japanese sake at low temperatures) [Fujii 2015]
Crystal structure in Latilactobacillus sakei: purified enzyme, sitting drop vapour diffusion method with microseeding, mixing of 0.002 ml of 20 mg/ml protein in 50 mM MES, pH 6.5, and 4 mM dithiothreitol, with 0.002 ml of reservoir solution containing 25% v/v PEG MME 550, and 5% v/v 2-propanol, and 0.1 M sodium acetate, pH 4.8, equilibration againat 0.1 ml reservoir solution, 20°C, single rod-shaped crystals, X-ray diffraction structure determination and analysis at 2.55 A resolution, molecular replacement calculations are carried out using the coordinates of PhAspR, PDB ID 1jfl, as a starting model [Fujii 2015]
Cloning in Latilactobacillus sakei: recombinant expression of C-terminally His-tagged enzyme in Escherichia coli strain BL21(DE3) [Fujii 2015]
Purification in Latilactobacillus sakei: recombinant C-terminally His-tagged enzyme from Escherichia coli strain BL21(DE3) by nickel affinity chromatography and desalting gel filtration [Fujii 2015]
Application in Latilactobacillus sakei: food industry (the enzyme from the lactic acid bacterium Lactobacillus sakei NBRC 15893 is considered to be involved in D-aspartate synthesis during the brewing process of Japanese sake at low temperatures) [Fujii 2015]
Names used in Latilactobacillus sakei: LsAspR [Fujii 2015]

Protein in Sepia officinalis: studied in [D'Aniello 2005]
Natural substrates and products in Sepia officinalis: L-Asp -> D-Asp (the enzyme regulates synthesis of the endogenous D-Asp) [D'Aniello 2005]
Substrates and products in Sepia officinalis: L-Asp -> D-Asp [D'Aniello 2005]
Source tissue in Sepia officinalis: optic lobe (concentration of the enzyme in optic lobe is 6fold higher than in the retina) [D'Aniello 2005]; retina [D'Aniello 2005]
pH optimum in Sepia officinalis: 8.5 [D'Aniello 2005]

Protein in Picrophilus torridus ATCC 700027 / DSM 9790 / JCM 10055 / NBRC 100828: PTO0149 (Q6L2R8) [Aihara 2016]
Natural substrates and products in Picrophilus torridus ATCC 700027 / DSM 9790 / JCM 10055 / NBRC 100828: L-aspartate <=> D-aspartate [Aihara 2016]; Picrophilus torridus aspartate racemase is highly specific to aspartate [Aihara 2016]
Substrates and products in Picrophilus torridus ATCC 700027 / DSM 9790 / JCM 10055 / NBRC 100828: D-aspartate <=> L-aspartate [Aihara 2016]; L-aspartate <=> D-aspartate (the aspartate racemase exhibits high substrate specificity to aspartate, L- to D-aspartate is the preferred reaction direction) [Aihara 2016]; PtoAspR racemizes L- and D-Asp but has no effect on other amino acids tested [Aihara 2016]

Protein in Pyrococcus horikoshii OT-3: PH0670 (O58403) (strain OT3) [Ohtaki 2008]; studied in [Zhang 2011]
Substrates and products in Pyrococcus horikoshii OT-3: L-aspartate -> D-aspartate [Ohtaki 2008]; D-aspartate <=> L-aspartate [Zhang 2011]; L-aspartate <=> D-aspartate [Zhang 2011]

Protein in Thermococcus litoralis ATCC 51850 / DSM 5473 / JCM 8560 / NS-C: OCC_11152 (H3ZNI2) (isolated from a hot spring of a shallow sea in Naples, Italy) [Washio 2016]
Natural substrates and products in Thermococcus litoralis ATCC 51850 / DSM 5473 / JCM 8560 / NS-C: L-aspartate <=> D-aspartate [Washio 2016]
Substrates and products in Thermococcus litoralis ATCC 51850 / DSM 5473 / JCM 8560 / NS-C: D-aspartate <=> L-aspartate (D-Asp is the preferred substrate) [Washio 2016]; L-aspartate <=> D-aspartate (56.4% of the activity in the reverse reaction direction) [Washio 2016]; the enzyme also acts on L-cysteic acid and L-cysteine sulfinic acid (with below 30% activity compared to D-aspartate) in addition to D- and L-aspartic acids. No activity with D-glutamate, D-asparagine, D-glutamine, D-alanine, D-leucine, D-valine, D-proline, D-serine, D-threonine, and D-arginine [Washio 2016]

Protein in Lactococcus lactis: studied in [Okada 1991]
Substrates and products in Lactococcus lactis: L-Asp -> D-Asp [Okada 1991]
Temperature optimum in Lactococcus lactis: 30 °C [Okada 1991]
Thermal stability in Lactococcus lactis: 37 °C (2 h, complete inactivation) [Okada 1991]

Protein in Desulfurococcus sp.: studied in [Yohda 1996]
Substrates and products in Desulfurococcus sp.: L-Asp -> D-Asp [Yohda 1996]
Temperature optimum in Desulfurococcus sp.: 90 °C (activity increases with temperature from 37°C) [Yohda 1996]
Cloning in Desulfurococcus sp.: expression in Escherichia coli [Yohda 1996]

Protein in Microcystis aeruginosa: studied in [Sielaff 2003]
Substrates and products in Microcystis aeruginosa: L-aspartate -> D-aspartate [Sielaff 2003]
Cofactors in Microcystis aeruginosa: not pyridoxal 5'-phosphate dependent [Sielaff 2003]
Cloning in Microcystis aeruginosa: expression in Synechocystes PCC 6803 with a His6-tag [Sielaff 2003]

Protein in Pelophylax lessonae: studied in [Raucci 2005]
Source tissue in Pelophylax lessonae: harderian gland (no significant seasonal differences in racemase concentration) [Raucci 2005]; liver (no significant seasonal differences in racemase concentration) [Raucci 2005]
pH optimum in Pelophylax lessonae: 7 [Raucci 2005]

Protein in Aplysia limacina: studied in [Spinelli 2006]
Source tissue in Aplysia limacina: cerebral ganglion [Spinelli 2006]
pH optimum in Aplysia limacina: 7.5 [Spinelli 2006]
pH range in Aplysia limacina: 6.5-8.5 (pH 6.5: 59% of maximal activity, pH 8.5: 74% of maximal activity) [Spinelli 2006]

Protein in Bacteria: studied in [Ohtani 1995]
Substrates and products in Bacteria: L-Asp -> D-Asp [Ohtani 1995]
Application in Bacteria: analysis (estimation of age from dentin by using the racemization reaction of Asp) [Ohtani 1995]

Protein in Limosilactobacillus fermentum / Pseudomonas sp.: studied in [Adams 1972]
Substrates and products in Limosilactobacillus fermentum / Pseudomonas sp.: L-Asp -> D-Asp [Adams 1972]

Protein in Enterococcus faecium / Lacticaseibacillus casei / Lactobacillus delbrueckii / Lactobacillus delbrueckii subsp. bulgaricus / Levilactobacillus brevis: studied in [Okada 1991]
Substrates and products in Enterococcus faecium / Lacticaseibacillus casei / Lactobacillus delbrueckii / Lactobacillus delbrueckii subsp. bulgaricus / Levilactobacillus brevis: L-Asp -> D-Asp [Okada 1991]

Protein in Desulfurococcus sp. SY: studied in [Yohda 1996]
Substrates and products in Desulfurococcus sp. SY: L-Asp -> D-Asp [Yohda 1996]

Protein in Bifidobacterium bifidum NBRC 14252: NBRC 14252 [Yamashita 2004]
Substrates and products in Bifidobacterium bifidum NBRC 14252: L-Asp <=> D-Asp (enzyme exclusively acts on L-Asp and D-Asp) [Yamashita 2004]

Protein in Thermoplasma acidophilum HO-62: studied in [Long 2001]
Substrates and products in Thermoplasma acidophilum HO-62: L-aspartate <=> D-aspartate (the enzyme is highly selective for aspartate. No detectable racemase activity against Glu, Ala, Lys, Phe, or Ser in the assays incubated at 45°C. Even at 70°C, the racemase activity using Ala as a substrate is low) [Long 2001]

Protein in no activity in Bifidobacterium bifidum / no activity in Leuconostoc mesenteroides / no activity in Pediococcus pentosaceus: studied in [Okada 1991]

Protein in Latilactobacillus sakei NBRC 15893: isolated from kimoto [Fujii 2015]

References:
[Adams 1972] Adams, E. Amino acid racemases and epimerases (1972), The Enzymes, 3rd Ed. (Boyer, P. D. , ed. ), 6, 479-507.
[Lamont 1972] Lamont, H.C.; Staudenbauer, W.L.; Strominger, J.L. Partial purification and characterization of an aspartate racemase from Streptococcus faecalis (1972), J. Biol. Chem., 247, 5103-5106.
[Okada 1991] Okada, H.; Yohda, M.; Giga-Hama, Y.; Ueno, Y.; Ohdo, S.; Kumagai, H. Distribution and purification of asparate racemase in lactic acid bacteria (1991), Biochim. Biophys. Acta, 1078, 377-382.
[Soda 1991] Soda, K. PLP-dependent and independent amino acid racemase (1991), Enzymes Depend. Pyridoxal Phosphate Other Carbonyl Comp. Cofactors (Proc. Int. Symp. Vitam. B6 Carbonyl Catal. , Meeting Date 1990, Fukui T. , ed. ) Pergamon, Oxford, 8, 29-34.
[Yohda 1996] Yohda, M.; Endo, I.; Abe, Y.; Ohta, T.; Iida, T.; Maruyama, T.; Kagawa, Y. Gene for aspartate racemase from the sulfur-dependent hyperthermophilic archaeum, Desulfurococcus strain SY (1996), J. Biol. Chem., 271, 22017-22021.
[Ohtani 1995] Ohtani, S. Estimation of age from dentin by using the racemization reaction of aspartic acid (1995), Am. J. Forensic Med. Pathol., 16, 158-161.
[Liu 2001] Liu, L.; Iwata, K.; Kawarabayasi, Y.; Kikuchi, H.; Kita, A.; Yohda, M.; Miki, K. Crystallization and preliminary X-ray analysis of aspartate racemase from Pyrococcus horikoshii OT3 (2001), Acta Crystallogr. Sect. D, 57, 1674-1676.
[Sielaff 2003] Sielaff, H.; Dittmann, E.; Tandeau De Marsac, N.; Bouchier, C.; Von Dohren, H.; Borner, T.; Schwecke, T. The mcyF gene of the microcystin biosynthetic gene cluster from Microcystis aeruginosa encodes an aspartate racemase (2003), Biochem. J., 373, 909-916.
[Liu 2002] Liu, L.; Iwata, K.; Kita, A.; Kawarabayasi, Y.; Yohda, M.; Miki, K. Crystal structure of aspartate racemase from Pyrococcus horikoshii OT3 and its implications for molecular mechanism of PLP-independent racemization (2002), J. Mol. Biol., 319, 479-489.
[D'Aniello 2005] D'Aniello, S.; Spinelli, P.; Ferrandino, G.; Peterson, K.; Tsesarskia, M.; Fisher, G.; D'Aniello, A. Cephalopod vision involves dicarboxylic amino acids: D-aspartate, L-aspartate and L-glutamate (2005), Biochem. J., 386, 331-340.
[Yamashita 2004] Yamashita, T.; Ashiuchi, M.; Ohnishi, K.; Kato, S.; Nagata, S.; Misono, H. Molecular identification of monomeric aspartate racemase from Bifidobacterium bifidum (2004), Eur. J. Biochem., 271, 4798-4803.
[Raucci 2005] Raucci, F.; Santillo, A.; D'Aniello, A.; Chieffi, P.; Baccari, G.C. D-Aspartate modulates transcriptional activity in Harderian gland of frog, Rana esculenta: Morphological and molecular evidence (2005), J. Cell. Physiol., 204, 445-454.
[Spinelli 2006] Spinelli, P.; Brown, E.R.; Ferrandino, G.; Branno, M.; Montarolo, P.G.; D'Aniello, E.; Rastogi, R.K.; D'Aniello, B.; Baccari, G.C.; Fisher, G.; D'Aniello, A. D-aspartic acid in the nervous system of Aplysia limacina: Possible role in neurotransmission (2006), J. Cell. Physiol., 206, 672-681.
[Ohtaki 2008] Ohtaki, A.; Nakano, Y.; Iizuka, R.; Arakawa, T.; Yamada, K.; Odaka, M.; Yohda, M. Structure of aspartate racemase complexed with a dual substrate analogue, citric acid, and implications for the reaction mechanism (2008), Proteins Struct. Funct. Bioinform., 70, 1167-1174.
[Zhang 2011] Zhang, C.; Guo, Y.; Xue, Y. QM/MM study on catalytic mechanism of aspartate racemase from Pyrococcus horikoshii OT3 (2011), Theoret. Chem. Accounts, 129, 781-791.
[Long 2001] Long, Z.; Lee, J.A.; Okamoto, T.; Sekine, M.; Nimura, N.; Imai, K.; Yohda, M.; Maruyama, T.; Sumi, M.; Kamo, N.; Yamagishi, A.; Oshima, T.; Homma, H. Occurrence of D-amino acids and a pyridoxal 5'-phosphate-dependent aspartate racemase in the acidothermophilic archaeon, Thermoplasma acidophilum (2001), Biochem. Biophys. Res. Commun., 281, 317-321.
[Fujii 2015] Fujii, T.; Yamauchi, T.; Ishiyama, M.; Gogami, Y.; Oikawa, T.; Hata, Y. Crystallographic studies of aspartate racemase from Lactobacillus sakei NBRC 15893 (2015), Acta Crystallogr. Sect. F, 71, 1012-1016 .
[Matsuda 2015] Matsuda, S.; Katane, M.; Maeda, K.; Kaneko, Y.; Saitoh, Y.; Miyamoto, T.; Sekine, M.; Homma, H. Biosynthesis of D-aspartate in mammals the rat and human homologs of mouse aspartate racemase are not responsible for the biosynthesis of D-aspartate (2015), Amino Acids, 47, 975-985 .
[Uda 2017] Uda, K.; Abe, K.; Dehara, Y.; Mizobata, K.; Edashige, Y.; Nishimura, R.; Radkov, A.D.; Moe, L.A. Triple serine loop region regulates the aspartate racemase activity of the serine/aspartate racemase family (2017), Amino Acids, 49, 1743-1754 .
[Aihara 2016] Aihara, T.; Ito, T.; Yamanaka, Y.; Noguchi, K.; Odaka, M.; Sekine, M.; Homma, H.; Yohda, M. Structural and functional characterization of aspartate racemase from the acidothermophilic archaeon Picrophilus torridus (2016), Extremophiles, 20, 385-393 .
[Washio 2016] Washio, T.; Kato, S.; Oikawa, T. Molecular cloning and enzymological characterization of pyridoxal 5'-phosphate independent aspartate racemase from hyperthermophilic archaeon Thermococcus litoralis DSM 5473 (2016), Extremophiles, 20, 711-721 .